A pathway in Homo sapiens.

Interactions:
- TGF-β (TGFB1) binds TGFβ-II-R (TGFBR2)
- TGFβ-II-R (TGFBR2) modifies TGFβ-I-R (TGFBR1) {P}
- Smad3 => (Smad2 {P}, Smad3 {P}) (catalysed by TGFβ-I-R (TGFBR1) {P})
- (Smad2 {P}, Smad3 {P}) is linked to Smad4 (this step binds Smad2 {P}:Smad3 {P}:Smad4 complex)
- TAZ (WWTR1) is linked to Smad2 {P}:Smad3 {P}:Smad4 complex (this step binds TAZ (WWTR1):Smad2 {P}:Smad3 {P}:Smad4 complex)
- TAZ (WWTR1) -> TAZ (WWTR1) {P}
- 14-3-3 (YWHAG) is linked to TAZ (WWTR1) {P} (this step binds 14-3-3 (YWHAG):TAZ (WWTR1) {P} complex)
- TAZ (WWTR1):Smad2 {P}:Smad3 {P}:Smad4 complex -> TAZ (WWTR1):Smad2 {P}:Smad3 {P}:Smad4 complex
- TAZ (WWTR1):Smad2 {P}:Smad3 {P}:Smad4 complex binds POSTN [nucleus]
- TAZ (WWTR1):Smad2 {P}:Smad3 {P}:Smad4 complex binds SPARC [nucleus]
- TAZ (WWTR1):Smad2 {P}:Smad3 {P}:Smad4 complex binds SERPINE1 [nucleus]
- TAZ (WWTR1):Smad2 {P}:Smad3 {P}:Smad4 complex binds CNN2 (CCN2) [nucleus]
- POSTN [nucleus] drives transcription or translation of Periostin (POSTN) [nucleus] (PMID 24727033)
- Periostin (POSTN) [nucleus] -> ECM degradation [nucleus] (dashed line)
- SPARC [nucleus] drives transcription or translation of Sparc [nucleus] (PMID 24727033)
- Sparc [nucleus] -> Cell adhesion [nucleus] (dashed line)
- SERPINE1 [nucleus] drives transcription or translation of PAI-1 (SERPINE1) [nucleus] (PMID 22923731)
- PAI-1 (SERPINE1) [nucleus] -> Proliferation [nucleus] (dashed line)
- CNN2 (CCN2) [nucleus] drives transcription or translation of CTFG (CCN2) [nucleus] (PMID 22923731)
- CTFG (CCN2) [nucleus] -> Migration [nucleus] (dashed line)
- nucleus -> ECM proteins (dashed line)
- ECM proteins -> ECM proteins

Also drawn, without a connecting line: TGFβ-III-R (TGFBR3); Smad2

Genes and proteins (13): SERPINE1, WWTR1, SMAD3, SMAD2, TGFBR1, CCN2, SMAD4, SPARC, YWHAG, POSTN, TGFBR2, TGFB1, TGFBR3

Pathway name: TGFB / Smad signaling
Homo sapiens pathway, WikiPathways WP5382
Classified as: trabecular meshwork cell; transforming growth factor-beta Smad dependent signaling pathway

Regulation of TGFβ/Smad Signaling Pathway in Trabecular Meshwork (TM) cells. In this pathway, TGF-β binds to the TGF-β-type II receptor, inducing the activation of the TGF-β-type-I receptor. This induces the phosphorylation of Smad2/3 proteins which form a complex with Smad4. The translocation of this complex to the nucleus is facilitated by the TAZ protein.  Once in the nucleous, it binds to SBEs (Smad Binding Elements), promoting the transcription of TGF-beta-response genes. The inhibition of this translocation instead occurs when phosphorylated TAZ protein interacts with 14-3-3 protein preventing the formation of complex TAZ-Smad. 
The translated ECM proteins are secreted by TM cells to the extracellular space.  
This pathway is based on Figure 4 of the publication “Mutual regulation of the Hippo/Wnt/LPA/TGF-β signaling pathways and their roles in glaucoma (Review)” by Xin Wang, Guoli Huai, Hailian Wang, Yuande Liu, Ping Qi, Wei Shi, Jie Peng, Hongji Yang, Shaoping Deng, and Yi Wang.

Diagram labels: extracellular space; cytoplasm; nucleus; Under pathological conditions, ECM proteins accumulates in the extracelullar space leading to an increase in the aqueous humor outflow resistance and ocular hypertension.; TGF-β response genes; ECM proteins
Notes on components:
- TGFβ-III-R (TGFBR3): TGFβ type III receptor has exclusively a supporting role.
References:
- Wordinger RJ et al. (2014) The role of TGF-β2 and bone morphogenetic proteins in the trabecular meshwork and glaucoma. J Ocul Pharmacol Ther. PMID 24517218
- Wang X et al. (2018) Mutual regulation of the Hippo/Wnt/LPA/TGF‑β signaling pathways and their roles in glaucoma (Review). Int J Mol Med. PMID 29286147
- Li H et al. (2022) Extracellular Matrix Stiffness and TGFβ2 Regulate YAP/TAZ Activity in Human Trabecular Meshwork Cells. Front Cell Dev Biol. PMID 35300422
- Wilson SE (2021) TGF beta -1, -2 and -3 in the modulation of fibrosis in the cornea and other organs. Exp Eye Res. PMID 33894227
- Wallace DM et al. (2014) The role of matricellular proteins in glaucoma. Matrix Biol. PMID 24727033
- Horiguchi M et al. (2012) Matrix control of transforming growth factor-β function. J Biochem. PMID 22923731
- Walton KL et al. (2017) Targeting TGF-β Mediated SMAD Signaling for the Prevention of Fibrosis. Front Pharmacol. PMID 28769795
- Hachana S et al. (2022) TGF-β Superfamily Signaling in the Eye: Implications for Ocular Pathologies. Cells. PMID 35954181